SEED subsystem: YgfZ-Fe-S clustering

Functional roles, each with the reactions it catalyses.

L-aspartate oxidase (EC 1.4.3.16)
  H2O + O2 + L-Aspartate => NH3 + H2O2 + Oxaloacetate (rxn00262)
  O2 + L-Aspartate => H2O2 + Iminoaspartate (rxn00338)
Quinolinate synthetase (EC 4.1.99.-)
  Glycerone-phosphate + Iminoaspartate => 2 H2O + Phosphate + H+ + Quinolinate (rxn02988)
Quinolinate phosphoribosyltransferase [decarboxylating] (EC 2.4.2.19)
  CO2 + PPi + Nicotinate ribonucleotide <=> 2 H+ + PRPP + Quinolinate (rxn02402)
Fumarate hydratase class I, aerobic (EC 4.2.1.2)
  L-Malate <=> H2O + Fumarate (rxn00799)
Succinate dehydrogenase iron-sulfur protein (EC 1.3.99.1)
  Fumarate + FADH2 => FAD + Succinate (rxn00288)
  Fumarate + Menaquinol 8 => Succinate + Menaquinone 8 (rxn08527)
  Fumarate + 2-Demethylmenaquinol 8 <=> Succinate + 2-Demethylmenaquinone 8 (rxn08528)
  Succinate + Ubiquinone-8 => Fumarate + Ubiquinol-8 (rxn09272)
  FADH2 + Ubiquinone-8 => FAD + Ubiquinol-8 (rxn10126)
Hydroxymethylpyrimidine phosphate synthase ThiC
  H2O + AIR <=> 0.5 O2 + Phosphate + H+ + Glycolaldehyde + Toxopyrimidine (rxn09997)

Class: Experimental Subsystems